Oligo-1,6-glucosidase (FSP2, YGR287C, UniProt P53051); also called Alpha-glucosidase, Flocculent-specific protein 2, Isomaltase

Organism: Saccharomyces cerevisiae S288C
EC: 3.2.1.10
Location: Mitochondrion
General function: Involved in catalytic activity
Specific function: Preferentially hydrolyzes isomaltose, with little activity towards isomaltotriose or longer oligosaccharides. Does not hydrolyze maltose

Reactions
Maltose + water => D-Glucose

Pathways
Starch and sucrose metabolism (PW002481); Starch and sucrose metabolism (ec00500)

Metabolites
D-Glucose; Maltose; water

Gene Ontology
Function: catalytic activity; binding; ion binding; cation binding
Process: metabolic process; primary metabolic process; carbohydrate metabolic process

References
PMID 15291818, PMID 9090054, PMID 9169869, PMID 14576278, PMID 14562106